Cyanidin 5-O-glucoside (cpd15014) in ModelSEED biochemistry

formula C21H19O11, charge -1, mass 446.0; SMILES [O-]c1cc(O[C@@H]2O[C@H](CO)[C@@H](O)[C@H](O)[C@H]2O)c2cc([O-])c(-c3ccc(O)c(O)c3)[o+]c2c1; InChIKey PWORRIQTGXEXBH-GQUPQBGVSA-M

KEGG C16298

Formed in:
- IdB 1027 => Cyanidin 5-O-glucoside (rxn07698, EC 2.4.1.-)
Consumed in:
- Cyanidin 5-O-glucoside => Cyanin (rxn07699, EC 2.4.1.-)